Organism: Actinobacillus pleuropneumoniae serotype 5b (strain L20)

Sub-pathway: glycine from L-serine
Step 1 of 1: Serine hydroxymethyltransferase, gene glyA (APL_0211), UniProt A3MYT3, EC 2.1.2.1
  (6R)-5,10-methylene-5,6,7,8-tetrahydrofolate + glycine + H2O = (6S)-5,6,7,8-tetrahydrofolate + L-serine [RHEA:15481]
  Cofactors: pyridoxal 5'-phosphate
  Location: Cytoplasm
  Evidence for the pathway: by sequence model

Pathway: glycine biosynthesis (amino-acid biosynthesis) in Actinobacillus pleuropneumoniae serotype 5b (strain L20).
